Caption: Mutant RAS activates several canonical growth factor signaling pathways, including the MAPK pathway (RAF/MEK/ERK) and the PI3K pathway (PI3K/AKT/mTOR). MAPK and PI3K signaling events take place in part on the surface of autophagic vesicles and lysosomes, respectively. Autophagy consists of the sequestration of damaged organelles within autophagic vesicles followed by fusion with the lysosome. A subset of known transcriptional regulators of autophagy genes are depicted, along with their regulation by growth factor kinase signaling pathways under the control of RAS. In this issue, Cheong et al. demonstrate that RAS-driven PI3K signaling increases levels of CK1α, which in turn phosphorylates and inhibits nuclear localization of FOXO3A, a transcription factor that positively regulates the expression of key autophagy genes (this pathway is denoted in yellow). Dashed lines indicate pathways described in other reports. Arrows indicate activation; lines ending in T indicate inhibition. UPR, unfolded protein response; TF, transcription factor.
Paper: Transcriptional regulation of autophagy in RAS-driven cancers. Ravi K. Amaravadi. J Clin Invest. 2015 Apr 1;125(4):1393-1395. PMC4409024, F1
Pathway figure: Transcriptional regulation of autophagy in RAS-driven cancers
